Ortholog: nucleoside triphosphate pyrophosphatase
KEGG ortholog K06287
Symbol: yhdE
EC: 3.6.1.-

[Reactions catalysed]
CTP + H2O <=> CMP + Diphosphate (R00515)
UTP + H2O <=> UMP + Diphosphate (R00662)
dTTP + H2O <=> dTMP + Diphosphate (R11323)

[Pathways]
Pyrimidine metabolism (map00240)
Metabolic pathways (map01100)
Nucleotide metabolism (map01232)

[Genes in model organisms]
Saccharomyces cerevisiae (budding yeast): YOR111W
Escherichia coli K-12 MG1655: yhdE
Bacillus subtilis subsp. subtilis 168: maf
Schizosaccharomyces pombe (fission yeast): ifs1
Mycobacterium tuberculosis H37Rv: Rv3282
Pseudomonas aeruginosa PAO1: PA4478
Synechocystis sp. PCC 6803: maf

[Cross-references]
COG: COG0424

[References]
Tchigvintsev A et al. Biochemical and structural studies of conserved Maf proteins revealed nucleotide pyrophosphatases with a preference for modified nucleotides. Chem Biol 20:1386-98 (2013) doi:10.1016/j.chembiol.2013.09.011
